Lesiczka2024 - Genome-scale Metabolic Model Midichloria mitochondrii (BioModels MODEL2404170001): Glutathione metabolism
Organism: Candidatus Midichloria mitochondrii
6 reactions and 6 genes.
The model assigns no subsystems; reactions are grouped by the KEGG pathway of their KEGG reaction, so a group may be only a fragment of its pathway.

- Oxidized glutathione + H+ + NADPH <-> 2 Reduced glutathione + NADP+ in the cytosol. Glutathione oxidoreductase (EC 1.8.1.7), no gene assigned. Rhea 11740, 11741; KEGG R00115; MetaNetX MNXR100098.
- Reduced glutathione + H2O -> Cys Gly + L-Glutamate in the cytosol. Glutathione hydralase (periplasmic) (EC 3.4.19.13), no gene assigned. Rhea 28807, 28808; KEGG R00494; MetaNetX MNXR100136.
- Cys Gly + H2O -> L-Cysteine + Glycine in the cytosol. Alanyl aminopeptidase (cys-gly) (EC 3.4.11.1, 3.4.11.2, 3.4.11.23, 3.4.13.-, 3.4.13.18), encoded by Ir9_Mm_01083 or Ir9_Mm_01177 or Ir9_Mm_01296 or (Ir9_Mm_00167 and Ir9_Mm_01083). Rhea 28783, 28784; KEGG R00899; MetaNetX MNXR95828.
- ATP + L-Cysteine + L-Glutamate -> ADP + Gamma-L-Glutamyl-L-cysteine + H+ + Phosphate in the cytosol. Gamma-glutamylcysteine synthetase (EC 6.3.2.2), no gene assigned. Rhea 13285, 13286; KEGG R00894; MetaNetX MNXR100074.
- ATP + Gamma-L-Glutamyl-L-cysteine + Glycine -> ADP + Reduced glutathione + H+ + Phosphate in the cytosol. Glutathione synthetase (EC 6.3.2.3), encoded by Ir9_Mm_01079. Rhea 13557, 13558; KEGG R00497; MetaNetX MNXR100450.
- Isocitrate + NADP+ <-> 2-Oxoglutarate + CO2 + NADPH in the cytosol. Isocitrate dehydrogenase (NADP) (EC 1.1.1.42), encoded by Ir9_Mm_00614. Rhea 19629, 19630; KEGG R00267; MetaNetX MNXR100781.

Genes: Ir9_Mm_01083, Ir9_Mm_01177, Ir9_Mm_01296, Ir9_Mm_00167, Ir9_Mm_01079, Ir9_Mm_00614